Intracellular cholestrol transport from ER to PM by STARD5 in Kupffer cell (Human)
Organism: Homo sapiens
Type: Gene Ontology causal activity model

Activities:
1. cholesterol transfer activity, enabled by STARD5 [PMID 40362395]
   cholesterol (located in endoplasmic reticulum) => cholesterol (located in plasma membrane) [PMID 18403318]
   occurs in: cytosol (part of Kupffer cell) [PMID 16534142]
   part of: cholesterol import (part of intracellular cholesterol transport) [PMID 16534142]

Gene products: STARD5